VANGL1: innate immunity interactions
Curated in InnateDB. Organism: Homo sapiens.

Phosphorylation of VANGL1 by SRPK1 (phosphorylation reaction; SRPK1 as enzyme, VANGL1 as enzyme target). protein kinase assay, PMID 23602568
ZRANB2 interacts with VANGL1 (physical association). anti tag coimmunoprecipitation, epithelial cell, embryonic kidney cell line, PMID 26186194